fumigaclavine B O-acetyltransferase
EC 2.3.1.205
Class: Transferases > Acyltransferases > Transferring groups other than aminoacyl groups
Systematic name: acetyl-CoA:fumigaclavine B O-acetyltransferase
Also called: FgaAT

[Reaction]
* acetyl-CoA + fumigaclavine B = CoA + fumigaclavine A

[Reactions in KEGG]
* Acetyl-CoA + Fumigaclavine B <=> CoA + Fumigaclavine A (R10200)

[Substrates]
* acetyl-CoA; fumigaclavine B

[Products]
* CoA; fumigaclavine A

[Pathways]
* Indole alkaloid biosynthesis (map00901)
* Metabolic pathways (map01100)
* Biosynthesis of secondary metabolites (map01110)

[Comment]
* The enzyme participates in the biosynthesis of fumigaclavine C, an ergot alkaloid produced by some fungi of the Trichocomaceae family.

[Orthologs]
* fumigaclavine B O-acetyltransferase (FGAAT, K19184)

[History]
* EC 2.3.1.205 created 2012

[References]
* Liu X et al. Ergot alkaloid biosynthesis in Aspergillus fumigatus: FgaAT catalyses the acetylation of fumigaclavine B. Chembiochem 10:2325-8 (2009) PMID:19672909
